DCTN2
Organism: Homo sapiens
Identifier: Q13561
Protein name: Dynactin subunit 2

Regulation collected from pathway and interaction resources:
- ZW10 (Centromere/kinetochore protein zw10 homolog) activates DCTN2 [HPRD, SIGNOR; PMID 9700164, 20462495]
- KNTC1+ZW10+ZWILCH+ZWINT complex activates DCTN2 [SIGNOR; PMID 20462495]
- Binding partners, no direction known: ACTR1A [HINT, Wang; PMID 33961781, 35271311]; BICD1 [HPRD, InnateDB; PMID 17139249]; BICD2 [HPRD, Lit-BM-17; PMID 11483508, 22956769]; BORCS6 [HINT, HuRI, IntAct; PMID 33961781, 32296183]; CEP44 [HuRI, IntAct; PMID 32296183]; DCTN1 [HINT, Wang; PMID 15580264, 33961781, 35271311]; DCTN2 [HuRI, IntAct; PMID 25416956, 32296183]; DCTN3 [HINT, Wang; PMID 33961781, 35271311]; DYNC1H1 [HINT, Wang; PMID 26496610, 35271311]; GADD45A [HPRD, HuRI, IntAct, SPIKE; PMID 16189514, 21988832, 32296183]; GNAO1 [HPRD, SPIKE; PMID 16169070]; GOLM1 [HPRD, SPIKE; PMID 16169070]; GRB2 [SPIKE; PMID 20936779]; MAPRE1 [HINT, Wang; PMID 26496610, 35271311]; MARCKSL1 [HPRD, SPIKE; PMID 10827182, 16189514]

Intercellular roles and location: intracellular